Organism: Mus musculus
Source: CORUM 5.0

Subunits:
Cabp1
Hsp90b1
Hspa5
Hyou1
P4hb
Pdia4
Ppib
Sdf2l1
Uggt1

Complex: (ER)-localized multiprotein complex, in absence of Ig heavy chains